Relations of Homo sapiens DCTPP1 in HumanCyc, through Pathway Commons
These relations were computed from reaction records, so a cited paper may support only one of the underlying steps.

DCTPP1 catalyses a step that follows the step catalysed by NME1 [PMID 9924799]; NME2 [PMID 9924799]; NME2P1; NME3; NME4 [PMID 9099850]; NME5; NME6; NME7.
DCTPP1 catalyses a step that precedes the step catalysed by CMPK1 [PMID 11912132]; CMPK2; DCTD [PMID 7685356].
DCTPP1 controls consumption of dCTP(4-).
DCTPP1 controls production of 2'-deoxycytosine 5'-monophosphate(2-).